Tecovirimat
KEGG drug group DG03049

Class
Metabolizing enzyme substrate
DG02924  UGT substrate
DG03183  UGT1A1 substrate
DG03182  UGT1A4 substrate

Members
D09390  Tecovirimat (USAN/INN)
D11557  Tecovirimat hydrate (JAN)  <JP/US>

Comment
ATC code: J05AX24
